ArgR regulon
Bacillus amyloliquefaciens FZB42, RegPrecise 3

Biological process: Arginine biosynthesis; Arginine degradation
Effector: Arginine
Regulator family: ArgR
Regulator locus tag: RBAM_022580
Regulog: ArgR - Bacillales
Regulator type: Transcription factor
Regulation mode: repressor (activator)
Size: 15 genes in 5 operons
Method: comparative genomics reconstruction; positions are relative to the first gene's start codon

Regulated operons:
Operon artP-artQ-artM
  Sites: CTGTATAAATATAAAT at -193 (score 4.6); ATAAATATTTATACAT at -183 (score 4.6); ACGAATAAATATTCAA at -51 (score 4.5)
  artP (RBAM_022280): Arginine ABC transporter, substrate-binding protein
  artQ (RBAM_022270): Arginine ABC transporter, permease protein
  artM (RBAM_022260): Arginine ABC transporter, ATP-binding protein
Operon rocD-rocE-rocF
  Site: ATTCATTATTTTAAAA at -209 (score 4.1)
  rocD (RBAM_037250): Ornithine aminotransferase (EC 2.6.1.13)
  rocE (RBAM_037240): Arginine/ornithine/gamma-aminobutyrate permease
  rocF (RBAM_037230): Arginase (EC 3.5.3.1)
Operon carA-carB-argF
  Site: AAGTATAAAAATTCAT at -53 (score 4.6)
  carA (RBAM_011230): Carbamoyl-phosphate synthase small chain (EC 6.3.5.5)
  carB (RBAM_011240): Carbamoyl-phosphate synthase large chain (EC 6.3.5.5)
  argF (RBAM_011250): Ornithine carbamoyltransferase (EC 2.1.3.3)
Operon argC-argJ-argB-argD
  Sites: ATGAAAAAATATTAAA at -88 (score 4.4); ATTAATTTTTATTCAT at -61 (score 5.1)
  argC (RBAM_011190): N-acetyl-gamma-glutamyl-phosphate reductase (EC 1.2.1.38)
  argJ (RBAM_011200): Glutamate N-acetyltransferase (EC 2.3.1.35) / N-acetylglutamate synthase (EC 2.3.1.1)
  argB (RBAM_011210): Acetylglutamate kinase (EC 2.7.2.8)
  argD (RBAM_011220): Acetylornithine aminotransferase (EC 2.6.1.11)
Operon argG-argH
  Site: ATGCATTTTTATTAAT at -51 (score 5.1)
  argG (RBAM_026380): Argininosuccinate synthase (EC 6.3.4.5)
  argH (RBAM_026370): Argininosuccinate lyase (EC 4.3.2.1)
